Reaction: NADH + H+ + 1-Oxo-1,3,4,6-hexanetetracarboxylic acid <-> NAD+ + 1-Hydroxy-1,3,4,6-hexanetetracarboxylic acid (SABIO-RK)

Methanocaldococcus jannaschii: (R)-2-hydroxyacid dehydrogenase (EC 1.1.1.272), comC (Q58820). Source: Identification of an Archaeal 2-Hydroxy Acid Dehydrogenase Catalyzing Reactions Involved in Coenzyme Biosynthesis in Methanoarchaea (PMID 10850983).
  - H+ + NADH + 1-Oxo-1,3,4,6-hexanetetracarboxylic acid => NAD+ + 1-Hydroxy-1,3,4,6-hexanetetracarboxylic acid; rate law Michaelis-Menten; recombinant; pH 8, 70 °C; Vmax 0.0001 ± 3.5e-05 mol s^-1 g^-1, concentration(NADH) 0.0003 M, Vmax/Km(1-Oxo-1,3,4,6-hexanetetracarboxylic acid) 6.667 s^-1 g^-1, Km(1-Oxo-1,3,4,6-hexanetetracarboxylic acid) 0.015 ± 0.0067 M, concentration(1-Oxo-1,3,4,6-hexanetetracarboxylic acid) 0 to 0.008 M